Cardiotoxic effects of angiogenesis inhibitors
Cardiotoxic effects of angiogenesis inhibitors. Stephen J.H. Dobbin, et al. Clin Sci (Lond). 2021 Jan;135(1):71-100. PMC7812690, F4

Inhibition of ribosomal S6 kinase (RSK) may lead to activation of the pro-apoptotic factor BAD. This leads to BAX activation and Cyt C release from mitochondria. This, in turn, leads to ATP depletion and activation of caspase 9 and can lead to apoptosis. Normally, ATP depletion would lead to activation of AMP kinase (AMPK); however, VEGFI inhibition of AMPK prevents this action, leading to increased activation of ACC and mTOR activity and further ATP depletion by fatty acid and protein synthesis. Inhibition of PDGFR-β leads to decreased PI3K, which may lead to up-regulation of pro-apoptotic BAD pathway. Direct inhibition of Raf-1 may down-regulate the MEK-ERK pathway, reducing cell survival. Additionally, Raf-1 inhibition may prevent the inhibition of pro-apoptotic kinases such as ASK-1. On-target inhibition of VEGFR-2 may down-regulate PLC-γ leading to reduced IP3 and impaired calcium cycling, which may reduce myocardial contractility. Abbreviations: ACC, acetyl-coenzyme A carboxylase; ASK-1, apoptosis-signal-regulating kinase-1; BAD, BCL2-antagonist of cell death; BAX, BCL2-associated X protein; Cyt C, cytochrome c; IP3, inositol-trisphosphate-3 kinase; mTOR, mammalian target of rapamycin; PI3K, phosphatidyl inositol-3 kinase; PLC- γ, phospholipase C; PKC, Protein kinase C; PDGFR-β, platelet-derived growth factor receptor; Raf-1, rapidly accelerated fibrosarcoma-1.

Text mining of the figure suggests these Homo sapiens genes: PDGFRB, BAD, BAX, MTOR
